EC 4.1.1.99: phosphomevalonate decarboxylase (BRENDA)
Reaction: ATP + (R)-5-phosphomevalonate = ADP + phosphate + isopentenyl phosphate + CO2
Class: Lyases > Carbon-carbon lyases > Carboxy-lyases
Synonyms: HVO_1412, PMD
BRENDA pathways: mevalonate metabolism
MetaCyc pathways: mevalonate pathway II (haloarchaea)

Protein:
- mvaD (D4GXZ3); Haloferax volcanii, Haloferax volcanii DSM 3757 [Vannice 2014, Kang 2016]

Natural substrates and products:
- ATP + mevalonate 5-phosphate -> ADP + phosphate + isopentenyl phosphate + CO2 (the enzyme is required for the alternate mevalonate pathway in an archaea); Haloferax volcanii, Haloferax volcanii DSM 3757 [Vannice 2014]

Substrates and products:
- ATP + mevalonate 5-phosphate -> ADP + phosphate + isopentenyl phosphate + CO2 (very weak activity with mevalonate and even less with mevalonate 5-diphosphate); Haloferax volcanii, Haloferax volcanii DSM 3757 [Vannice 2014]

Metals and ions:
- KCl (activity is not strongly dependent on KCl over a 0 to 4 M range); Haloferax volcanii [Vannice 2014]

Inhibitors (-):
- 6-fluoromevalonate 5'-phosphate (negligible inhibition by 6-fluoromevalonate diphosphate (a potent inhibitor of the classical mevalonate pathway), reinforcing its selectivity for monophosphorylated ligands); Haloferax volcanii [Vannice 2014]

IC50:
- 0.016 mM for 6-fluoromevalonate 5'-phosphate (pH 7.5, 30°C); Haloferax volcanii [Vannice 2014]

KM:
- 0.075 mM for mevalonate 5-phosphate (pH 7.5, 30°C); Haloferax volcanii [Vannice 2014]
- 0.289 mM for ATP (pH 7.5, 30°C); Haloferax volcanii [Vannice 2014]

Subunits:
- x * 37328, His-tagged enzyme, matrix-assisted laser desorption ionization-time of flight mass spectrometry; Haloferax volcanii [Vannice 2014]

Molecular weight:
- 37328 Da (x * 37328, His-tagged enzyme, matrix-assisted laser desorption ionization-time of flight mass spectrometry); Haloferax volcanii [Vannice 2014]

pH optimum:
- 7.5; Haloferax volcanii [Vannice 2014]

Cloning:
- expression in Escherichia coli; Haloferax volcanii [Kang 2016]
- expression in Haloferax volcanii H1209; Haloferax volcanii [Vannice 2014]

Application:
- synthesis (isopentenol production in Escherichia coli by utilizing phosphomevalonate decarboxylase and Escherchia coli-endogenous phosphatase AphA. The enzymes bypass the isopentenyl diphosphate mevalonate pathways, have reduced energetic requirements, are further decoupled from intrinsic regulation, and are free from isopentenyl diphosphate-related toxicity. Reduced aeration rate has less impact on the bypass pathway than the original mevalonate pathway. The performance of the bypass pathway is primarily determined by the activity of phosphomevalonate decarboxylase); Haloferax volcanii [Kang 2016]

Names used:
- HVO_1412; Haloferax volcanii [Vannice 2014]
- MvaD; Haloferax volcanii [Kang 2016]
- PMD; Haloferax volcanii [Vannice 2014]

References:
[Vannice 2014] Vannice, J.C.; Skaff, D.A.; Keightley, A.; Addo, J.K.; Wyckoff, G.J.; Miziorko, H.M. Identification in Haloferax volcanii of phosphomevalonate decarboxylase and isopentenyl phosphate kinase as catalysts of the terminal enzyme reactions in an archaeal alternate mevalonate pathway (2014), J. Bacteriol., 196, 1055-1063.
[Kang 2016] Kang, A.; George, K.W.; Wang, G.; Baidoo, E.; Keasling, J.D.; Lee, T.S. Isopentenyl diphosphate (IPP)-bypass mevalonate pathways for isopentenol production (2016), Metab. Eng., 34, 25-35 .